Cerebroretinal microangiopathy with calcifications and cysts
KEGG disease H02251
Also called: Coats plus syndrome
Category: Nervous system disease

Cerebroretinal microangiopathy with calcifications and cysts (CRMCC), also known as Coats plus syndrome, is a rare and highly pleiotropic disorder particularly affecting the eye, brain, bone and gastrointestinal tract. The most characteristic features are retinal telangiectasia and exudates, and a distinctive pattern of intracranial calcification with an associated leukodystrophy and brain cysts. It has been reported that mutations CTC1 and STN1 cause CRMCC. Both of them are members of CST complex, that plays multiple roles in telomere C-strand synthesis.

Genes:
  (CRMCC1) CTC1 (CST telomere replication complex component 1)
  (CRMCC2) STN1 (STN1 subunit of CST complex)
  (CRMCC3) POT1 (protection of telomeres 1)

Networks:
  Telomere length regulation (nt06510)

Classification:
  Human diseases in ICD-11 classification > 09 Diseases of the visual system > Disorders of the eyeball posterior segment > Disorders of the retina > 9B78  Certain specified retinal disorders
  Pathway-based classification of diseases > Replication and repair > nt06510  Telomere length regulation

Cross-references:
  ICD-11: 9B78.1
  ICD-10: H35.0
  MeSH: C567401
  OMIM: 612199 617341 620368

References:
  Briggs TA et al. Cerebroretinal microangiopathy with calcifications and cysts (CRMCC). Am J Med Genet A 146A:182-90 (2008) doi:10.1002/ajmg.a.32080
  Anderson BH et al. Mutations in CTC1, encoding conserved telomere maintenance component 1, cause Coats plus. Nat Genet 44:338-42 (2012) PMID:22267198 [CRMCC1]
  Simon AJ et al. Mutations in STN1 cause Coats plus syndrome and are associated with genomic and telomere defects. J Exp Med 213:1429-40 (2016) PMID:27432940 [CRMCC2]
  Takai H et al. A POT1 mutation implicates defective telomere end fill-in and telomere truncations in Coats plus. Genes Dev 30:812-26 (2016) PMID:27013236 [CRMCC3]
